Possible Homo sapiens genes, matched automatically to the figure's text: HTT, ZNF706, NEB, TRIM52

Caption: IPA pathway analysis, in which specific genes emerged throughout our review, are shown in purple. As can be seen, GNB3 enhances APP (Amyloid precursor protein) expression, which has been suggested to have growth promoting properties and a role in neuron plasticity. APP is linked with the expression of TGFB1, which encodes a protein that regulates various cell activities including proliferation, differentiation, motility of cells, and apoptosis. TGFB1 is possibly related to an increase in the expression of TH, which is the rate limiting enzyme in the synthesis of dopamine []. Tyrosine hydroxylase is a crucial enzyme for converting tyrosine to DOPA in the pathway of the catecholamine biosynthesis. Diurnal expression of TH is mirrored by the diurnal availability of dopamine in the central nervous system. The protein product of the CLOCK gene is a transcription factor with a crucial role in circadian rhythm regulation, which is suggested to be positively linked to the expression of another transcription factor, the protein of the NF-kB gene. The latter also exhibits a central role in circadian and immune mechanisms.
Paper: Genetic Variations Associated with Sleep Disorders in Patients with Schizophrenia: A Systematic Review. Konstantinos Assimakopoulos, et al. Medicines (Basel). 2018 Jun;5(2):27. PMC6023503, F2
Pathway figure: IPA pathway analysis, in which specific genes emerged throughout our review, are shown in purple
